Disease: Infantile-onset multisystem autoimmune disease
KEGG disease H02540
Category: Immune system disease

Infantile-onset multisystem autoimmune disease (ADMIO) is typified by hypogammaglobulinemia and onset of autoimmune phenomena during early childhood that include diabetes and autoimmune enteritis.

[Genes]
- (ADMIO1) STAT3 (signal transducer and activator of transcription 3)
- (ADMIO2) ZAP70 (zeta chain of T cell receptor associated protein kinase 70)
- (ADMIO3) CBLB (Cbl proto-oncogene B)
- (ADMIO4) PDCD1 (programmed cell death 1)
- (ADMIO5) CD274 (CD274 molecule)

[Pathways]
- JAK-STAT signaling pathway (hsa04630)
- T cell receptor signaling pathway (hsa04660)

[Networks]
- JAK-STAT signaling (nt06518)
- TCR/BCR signaling (nt06537)

[Classification]
- Human diseases in ICD-11 classification > 04 Diseases of the immune system > Nonorgan specific systemic autoimmune disorders > 4A43  Overlap or undifferentiated nonorgan specific systemic autoimmune disease
- Pathway-based classification of diseases > Signal transduction > nt06518  JAK-STAT signaling
- Pathway-based classification of diseases > Immune system > nt06537  TCR/BCR signaling

[Cross-references]
- ICD-11: 4A43.Y
- MeSH: D001327
- OMIM: 615952 617006 620430 621004 621235

[References]
- Terry J et al. Prenatal Autoimmune Disease, Multisystem, Infantile Onset-like Phenotype and Proximal Renal Tubular Dysplasia Associated With STAT3 Mutation. Pediatr Dev Pathol 23:306-311 (2020) doi:10.1177/1093526619890734
- Flanagan SE et al. Activating germline mutations in STAT3 cause early-onset multi-organ autoimmune disease. Nat Genet 46:812-814 (2014) PMID:25038750 [ADMIO1]
- Chan AY et al. A novel human autoimmune syndrome caused by combined hypomorphic and activating mutations in ZAP-70. J Exp Med 213:155-65 (2016) PMID:26783323 [ADMIO2]
- Janssen E et al. Immune dysregulation caused by homozygous mutations in CBLB. J Clin Invest 132:154487 (2022) PMID:36006710 [ADMIO3]
- Ogishi M et al. Inherited PD-1 deficiency underlies tuberculosis and autoimmunity in a child. Nat Med 27:1646-1654 (2021) PMID:34183838 [ADMIO4]
- Johnson MB et al. Human inherited PD-L1 deficiency is clinically and immunologically less severe than PD-1 deficiency. J Exp Med 221:276702 (2024) PMID:38634869 [ADMIO5]
